Organism: Pseudomonas aeruginosa PAO1
Location: Cytoplasmic Membrane

Protein: conserved hypothetical protein (PA5211); also called ybbJ